Bone morphogenetic protein 5 (gene BMP5, UniProt P49003, HMDBP14527); also called BMP-5

Organism: Mus musculus
Specific function: Growth factor of the TGF-beta superfamily that plays essential roles in many developmental processes, including cartilage and bone formation or neurogenesis (PubMed:7958439, PubMed:29321139). Initiates the canonical BMP signaling cascade by associating with type I receptor BMPR1A and type II receptor BMPR2. In turn, BMPR1A propagates signal by phosphorylating SMAD1/5/8 that travel to the nucleus and act as activators and repressors of transcription of target genes. Can also signal through non-canonical pathway such as MAPK p38 signaling cascade to promote chondrogenic differentiation (By similarity).
Domains: TGF_beta (PF00019), TGFb_propeptide (PF00688)

Pathways:
Cytokine-cytokine receptor interaction (map04060); Hippo signaling pathway (map04390); TGF-beta signaling pathway (map04350)

Associated metabolites:
TGF-beta

Gene Ontology:
Biological process: positive regulation of cell proliferation; hindbrain development; negative regulation of cell proliferation; ossification; pattern specification process; cartilage development; skeletal system development; positive regulation of transcription from RNA polymerase II promoter; positive regulation of epithelial cell proliferation; male genitalia development; pharyngeal system development; cardiac muscle tissue development; ear development; negative regulation of insulin-like growth factor receptor signaling pathway; BMP signaling pathway; endocardial cushion formation; positive regulation of dendrite development; SMAD protein signal transduction; positive regulation of pathway-restricted SMAD protein phosphorylation; type B pancreatic cell development; allantois development; cardiac septum morphogenesis; chorio-allantoic fusion; heart trabecula morphogenesis; negative regulation of aldosterone biosynthetic process; negative regulation of cortisol biosynthetic process; negative regulation of steroid biosynthetic process; neural fold elevation formation; pericardium morphogenesis; anterior head development
Cellular component: extracellular space; vesicle
Molecular function: growth factor activity; cytokine activity; BMP receptor binding

References:
PMID 16141072, PMID 19468303, PMID 29321139, PMID 7958439